Organism: Homo sapiens

Regulation collected from pathway and interaction resources:
- Signalling regulators without a cited paper, each activates [this gene product]: TFRC [Wang]

Intercellular roles and location: intracellular, receptor, transmembrane

Target: SLC48A1
Identifier: Q6P1K1
Protein name: Heme transporter HRG1